EC 3.2.1.37: xylan 1,4-beta-xylosidase (BRENDA) (part 6 of 11)
Reaction: Hydrolysis of (1->4)-beta-D-xylans, to remove successive D-xylose residues from the non-reducing termini

Protein in Aureobasidium pullulans: studied in [Dobberstein 1991, Bankeeree 2018]
Natural substrates and products in Aureobasidium pullulans: xylobiose + H2O -> beta-D-xylose + D-xylose [Dobberstein 1991]
Substrates and products in Aureobasidium pullulans: p-nitrophenyl beta-D-xyloside + H2O -> p-nitrophenol + beta-D-xylose [Dobberstein 1991]; xylotriose + H2O -> beta-D-xylose + xylobiose (also transxylosylation activity to xylotetraose) [Dobberstein 1991]; 4-nitrophenyl beta-D-xyloside + H2O -> 4-nitrophenol + beta-D-xylose (the enzyme displays high catalytic activity (60%) in presence of 5-35% NaCl (w/v) or 1-20% ionic liquid (w/v) or 1-50 mM xylose) [Bankeeree 2018]; xylan + H2O -> beta-D-xylose + ? (when combining this beta-xylosidase with xylanase from the same Aureobasidium pullulans strain, the rate of black liquor xylan hydrolysis is significantly improved by up to 1.6fold) [Bankeeree 2018]
Activators (+) in Aureobasidium pullulans: Acetate buffer (increasing activity) [Dobberstein 1991]; dithiothreitol (increasing activity at 100 mM) [Dobberstein 1991]
Inhibitors (-) in Aureobasidium pullulans: EDTA (complete inactivation at 100 mM) [Dobberstein 1991]; SDS (slight inhibition at 0.1%, w/v) [Dobberstein 1991]; D-xylose (tolerant to xylose inhibition with a Ki value of 18 mM) [Bankeeree 2018]
Ki in Aureobasidium pullulans: 18 mM for D-xylose (70°C, pH 6.0) [Bankeeree 2018]
KM in Aureobasidium pullulans: 0.43 mM for p-nitrophenyl beta-D-xyloside [Dobberstein 1991]; 17.5 mM for xylobiose [Dobberstein 1991]; 5.57 mM for 4-nitrophenyl beta-D-xyloside (70°C, pH 6.0) [Bankeeree 2018]
Specific activity in Aureobasidium pullulans: 7.3 µmol/min/mg [Dobberstein 1991]
Localisation in Aureobasidium pullulans: extracellular [Dobberstein 1991]
Source tissue in Aureobasidium pullulans: mycelium (highest enzyme production in xylan medium) [Dobberstein 1991]
Post-translational modification in Aureobasidium pullulans: glycoprotein (N-glycosylated with high mannose structure) [Dobberstein 1991]
Subunits in Aureobasidium pullulans: dimer (2 * 121000, SDS-PAGE) [Dobberstein 1991]
Molecular weight in Aureobasidium pullulans: 121000 Da (2 * 121000, SDS-PAGE) [Dobberstein 1991]; 224000 Da (gel filtration, SDS-PAGE) [Dobberstein 1991]; 172000 Da (SDS-PAGE) [Bankeeree 2018]
pH optimum in Aureobasidium pullulans: 4.5 [Dobberstein 1991]; 6 [Bankeeree 2018]
pH range in Aureobasidium pullulans: 5-9 (active over a relatively wide pH range (5.0-9.0) with more than 80% of the maximum activity) [Bankeeree 2018]
Temperature optimum in Aureobasidium pullulans: 80 °C [Dobberstein 1991]; 70 °C [Bankeeree 2018]
pH stability in Aureobasidium pullulans: 2-9.5 (stable within) [Dobberstein 1991]
Thermal stability in Aureobasidium pullulans: 70 °C (27% loss of activity after 60 min) [Dobberstein 1991]; 60 °C (12 h, enzyme retains 80% of its initial activity. Half-life: 38 h) [Bankeeree 2018]; 65 °C (half-life: 22 h) [Bankeeree 2018]; 70 °C (half-life: 10 h) [Bankeeree 2018]
Stability in Aureobasidium pullulans: citrate phosphate and piperazine-HCl buffers reduce activity [Dobberstein 1991]
Purification in Aureobasidium pullulans: to homogeneity by 4step chromatography techniques [Dobberstein 1991]
Application in Aureobasidium pullulans: the beta-xylosidase from Aureobasidium pullulans CBS 135684 is a prospective enzyme for a wide range of applications, especially for the bioconversion of hemicellulose [Bankeeree 2018]

Protein in Thermoanaerobacter ethanolicus: studied in [Shao 1992]
Natural substrates and products in Thermoanaerobacter ethanolicus: xylobiose + H2O -> beta-D-xylose + D-xylose [Shao 1992]
Substrates and products in Thermoanaerobacter ethanolicus: o-nitrophenyl beta-D-xylopyranoside + H2O -> o-nitrophenol + beta-D-xylopyranose [Shao 1992]; p-nitrophenyl alpha-L-arabinofuranoside + H2O -> p-nitrophenol + alpha-L-arabinofuranose (highest activity) [Shao 1992]; p-nitrophenyl alpha-L-arabinopyranoside + H2O -> p-nitrophenol + alpha-L-arabinopyranose [Shao 1992]; p-nitrophenyl beta-D-xylopyranoside + H2O -> p-nitrophenol + beta-D-xylopyranose [Shao 1992]; xylopentaose + H2O -> beta-D-xylose + ? (lower activity than on xylobiose) [Shao 1992]
Inhibitors (-) in Thermoanaerobacter ethanolicus: o-nitrophenyl beta-D-xylopyranoside (substrate inhibition if concentration higher than 0.5 mM) [Shao 1992]; p-nitrophenyl alpha-L-arabinofuranoside (substrate inhibition if concentration higher than 12 mM) [Shao 1992]; p-nitrophenyl alpha-L-arabinopyranoside (substrate inhibition if concentration higher than 9 mM) [Shao 1992]; p-nitrophenyl beta-D-xylopyranoside (substrate inhibition if concentration higher than 0.1-0.2 mM) [Shao 1992]
KM in Thermoanaerobacter ethanolicus: 0.018 mM for p-nitrophenyl beta-D-xylopyranoside (at pH 5.0-5.2) [Shao 1992]; 0.038 mM for p-nitrophenyl beta-D-xylopyranoside (at pH 5.8-6.0) [Shao 1992]; 0.06 mM for o-nitrophenyl beta-D-xylopyranoside [Shao 1992]; 2.1 mM for p-nitrophenyl alpha-L-arabinopyranoside [Shao 1992]; 4.6 mM for p-nitrophenyl alpha-L-arabinofuranoside [Shao 1992]
Specific activity in Thermoanaerobacter ethanolicus: 122 µmol/min/mg (for p-nitrophenyl beta-D-xylopyranoside) [Shao 1992]; 183 µmol/min/mg (for o-nitrophenyl beta-D-xylopyranoside) [Shao 1992]; 758 µmol/min/mg (for p-nitrophenyl alpha-L-arabinopyranoside) [Shao 1992]; 1073 µmol/min/mg (for p-nitrophenyl alpha-L-arabinofuranoside) [Shao 1992]
Localisation in Thermoanaerobacter ethanolicus: extracellular [Shao 1992]
Source tissue in Thermoanaerobacter ethanolicus: cell culture (highest enzyme synthesis in sucrose/xylose medium) [Shao 1992]
Subunits in Thermoanaerobacter ethanolicus: dimer (2 * 85000, SDS-PAGE, native PAGE) [Shao 1992]
Molecular weight in Thermoanaerobacter ethanolicus: 85000 Da (2 * 85000, SDS-PAGE, native PAGE) [Shao 1992]; 165000 Da (native PAGE, gel filtration, SDS-PAGE) [Shao 1992]
pH optimum in Thermoanaerobacter ethanolicus: 5-5.2 (at optimal temperature of 82°C and hydrolysis of p-nitrophenyl beta-D-xylopyranoside) [Shao 1992]; 5.8-6 (at optimal temperature of 93°C and hydrolysis of p-nitrophenyl beta-D-xylopyranoside) [Shao 1992]; 6 (hydrolysis of p-nitrophenyl alpha-L-arabinofuranoside, p-nitrophenyl alpha-L-arabinopyranoside, o-nitrophenyl beta-D-xylopyranoside) [Shao 1992]
Temperature optimum in Thermoanaerobacter ethanolicus: 75-80 °C (hydrolysis of p-nitrophenyl alpha-L-arabinofuranoside and p-nitrophenyl alpha-L-arabinopyranoside) [Shao 1992]; 82 °C (at optimal pH 5.0-5.2 and hydrolysis of p-nitrophenyl beta-D-xylopyranoside) [Shao 1992]; 90 °C (hydrolysis of o-nitrophenyl beta-D-xylopyranoside) [Shao 1992]; 93 °C (at optimal pH 5.8-6.0 and hydrolysis of p-nitrophenyl beta-D-xylopyranoside) [Shao 1992]
Thermal stability in Thermoanaerobacter ethanolicus: 75 °C (stable for more than 1 h, half-life at 86°C for 15 min) [Shao 1992]; 86 °C (half-life 15 min) [Shao 1992]
Purification in Thermoanaerobacter ethanolicus: to homogeneity by 3step chromatography techniques [Shao 1992]

Protein in Talaromyces purpureogenus: abf3 (C3W4Y2) (abf3 (C3W4Y2): bifunctional alpha-L-arabinofuranosidase/xylobiohydrolase; abf3 (C3W4Y2): soft rot fungus) [Ravanal 2010]
Substrates and products in Talaromyces purpureogenus: 4-nitrophenyl alpha-D-xylopyranoside + H2O -> 4-nitrophenol + D-xylopyranose [Ravanal 2010]; 4-nitrophenyl alpha-L-arabinopyranoside + H2O -> 4-nitrophenol + alpha-L-arabinopyranose (product: less than 2% activity with 4-nitrophenyl alpha-L-arabinopyranoside) [Ravanal 2010]; 4-nitrophenyl beta-D-xyloside + H2O -> 4-nitrophenol + beta-D-xylose [Ravanal 2010]; less than 2% activity with 4-nitrophenyl alpha-L-arabinopyranoside, 2-nitrophenyl beta-D-xylopyranoside, 4-nitrophenyl beta-D-glucopyranoside, 4-nitrophenyl beta-D-mannopyranoside, 4-nitrophenyl alpha-D-glucopyranoside, 4-nitrophenyl beta-D-fucopyranoside, 4-nitrophenyl alpha-D-galactopyranoside, and 4-nitrophenyl beta-D-galctopyranoside. Only small amounts of xylose are released from oligosaccharides. Smaller oligosaccharides are produced when xylotriose through xylopentaose are used as substrates, suggesting a possible xylobiohydrolase activity. No transglycosylation is detected [Ravanal 2010]
KM in Talaromyces purpureogenus: 0.65 mM for 4-nitrophenyl alpha-L-arabinopyranoside (pH 4.0, 30°C) [Ravanal 2010]; 12 mM for 4-nitrophenyl beta-D-xyloside (pH 4.0, 30°C) [Ravanal 2010]; 12 mM for 4-nitrophenyl alpha-D-xylopyranoside (in 50 mM sodium citrate buffer (pH 4.0), at 30°C) [Ravanal 2010]
kcat in Talaromyces purpureogenus: 2.73 s-1 for 4-nitrophenyl alpha-L-arabinopyranoside (pH 4.0, 30°C) [Ravanal 2010]; 253.3 s-1 for 4-nitrophenyl alpha-D-xylopyranoside (in 50 mM sodium citrate buffer (pH 4.0), at 30°C) [Ravanal 2010]; 253.3 s-1 for 4-nitrophenyl beta-D-xyloside (pH 4.0, 30°C) [Ravanal 2010]
kcat/KM in Talaromyces purpureogenus: 4.21 mM-1 s-1 for 4-nitrophenyl alpha-L-arabinopyranoside (pH 4.0, 30°C) [Ravanal 2010]; 21.1 mM-1 s-1 for 4-nitrophenyl beta-D-xyloside (pH 4.0, 30°C) [Ravanal 2010]; 21.7 mM-1 s-1 for 4-nitrophenyl alpha-D-xylopyranoside (in 50 mM sodium citrate buffer (pH 4.0), at 30°C) [Ravanal 2010]
Specific activity in Talaromyces purpureogenus: 89.5 µmol/min/mg (pH 4.0, 30°C, substrate 4-nitrophenyl alpha-L-arabinopyranoside) [Ravanal 2010]
Post-translational modification in Talaromyces purpureogenus: glycoprotein [Ravanal 2010]
Subunits in Talaromyces purpureogenus: monomer (1 * 47305, mature protein, calculated from amino acid sequence) [Ravanal 2010]; monomer (1 * 50700, deduced from SDS-PAGE) [Ravanal 2010]; monomer (1 * 50700, SDS-PAGE, 1 * 47305, calculated) [Ravanal 2010]
Molecular weight in Talaromyces purpureogenus: 28000 Da (gel filtration) [Ravanal 2010]; 47305 Da (1 * 47305, mature protein, calculated from amino acid sequence) [Ravanal 2010]; 47305 Da (1 * 50700, SDS-PAGE, 1 * 47305, calculated) [Ravanal 2010]; 50700 Da (1 * 50700, deduced from SDS-PAGE) [Ravanal 2010]; 50700 Da (1 * 50700, SDS-PAGE, 1 * 47305, calculated) [Ravanal 2010]
pH optimum in Talaromyces purpureogenus: 5 [Ravanal 2010]
Temperature optimum in Talaromyces purpureogenus: 50 °C [Ravanal 2010]
Thermal stability in Talaromyces purpureogenus: 35 °C (30 min, 35% loss of activity) [Ravanal 2010]; 35-50 °C (the enzyme loses 40% of its activity at 35°C and 90% at 50°C after 30 min of incubation) [Ravanal 2010]; 50 °C (30 min, 90% loss of activity) [Ravanal 2010]
Purification in Talaromyces purpureogenus: ammonium sulfate precipitation, DEAE-Sephadex gel filtration, SP Sepharose column chromatography and BioGel P-300 gel filtration [Ravanal 2010]
Names used in Talaromyces purpureogenus: ABF3 [Ravanal 2010]; ABF3 (bifunctional enzyme having both alpha-L-arabinofuranosidase and xylobiohydrolase functionalities) [Ravanal 2010]; alpha-L-arabinofuranosidase 3 [Ravanal 2010]; alpha-L-arabinofuranoside arabinofuranohydrolase [Ravanal 2010]; arabinofuranosidase 3 (bifunctional enzyme having both alpha-L-arabinofuranosidase and xylobiohydrolase functionalities) [Ravanal 2010]

Protein in Bifidobacterium breve: B1P195 [Shin 2003, Hyun 2012]
Natural substrates and products in Bifidobacterium breve: ginsenoside Ra1 + H2O -> ginsenoside Rb2 + D-xylose [Hyun 2012]
Substrates and products in Bifidobacterium breve: 4-nitrophenyl beta-D-xylopyranoside + H2O -> 4-nitrophenol + beta-D-xylopyranose (100% activity) [Shin 2003]; ginsenoside Ra1 + H2O -> ginsenoside Rb2 + D-xylose (5.2% activity compared to 4-nitrophenyl beta-D-xylopyranoside) [Shin 2003]; ginsenoside Ra2 + H2O -> ginsenoside Rc + D-xylose (4.2% activity compared to 4-nitrophenyl beta-D-xylopyranoside) [Shin 2003]; the enzyme does not act on 4-nitrophenyl alpha-L-arabinofuranoside, 4-nitrophenyl beta-D-galactopyranoside, 4-nitrophenyl beta-D-fucopyranoside, 4-nitrophenyl alpha-D-glucopyranoside, 4-nitrophenyl beta-D-glucopyranoside, maltose, cellobiose, ginsenoside Rb2, and ginsenoside Rc [Shin 2003]; xylan + H2O -> ? (0.4% activity compared to 4-nitrophenyl beta-D-xylopyranoside) [Shin 2003]; 4-nitrophenyl beta-D-xylopyranoside + H2O -> 4-nitrophenol + beta-D-xylopyranose [Hyun 2012]; kakkalide + H2O -> kakkalidone + D-xylose [Hyun 2012]; the enzyme does not act on 4-nitrophenyl alpha-L-arabinofuranoside, 4-nitrophenyl beta-D-glucopyranoside, or 4-nitrophenyl beta-D-fucopyranoside [Hyun 2012]
Inhibitors (-) in Bifidobacterium breve: Cu2+ (weak inhibition) [Shin 2003]; Mn2+ (weak inhibition) [Shin 2003]; p-chloromercuryphenylsulfonic acid (potent inhibitor) [Shin 2003]
KM in Bifidobacterium breve: 1.54 mM for 4-nitrophenyl beta-D-xylopyranoside (in 50 mM phosphate buffer (pH 7.0), at 37°C) [Shin 2003]; 4.76 mM for ginsenoside Ra2 (in 50 mM phosphate buffer (pH 7.0), at 37°C) [Shin 2003]; 5.56 mM for ginsenoside Ra1 (in 50 mM phosphate buffer (pH 7.0), at 37°C) [Shin 2003]; 0.05 mM for kakkalide (in sodium phosphate buffer (pH 7.0), at 37°C) [Hyun 2012]; 0.4 mM for ginsenoside Ra1 (in sodium phosphate buffer (pH 7.0), at 37°C) [Hyun 2012]; 1.45 mM for 4-nitrophenyl beta-D-xylopyranoside (in sodium phosphate buffer (pH 7.0), at 37°C) [Hyun 2012]
Specific activity in Bifidobacterium breve: 0.05 µmol/min/mg (crude extract, in 50 mM phosphate buffer (pH 7.0), at 37°C) [Shin 2003]; 51.82 µmol/min/mg (1036fold purified enzyme, in 50 mM phosphate buffer (pH 7.0), at 37°C) [Shin 2003]; 0.031 µmol/min/mg (crude extract, in sodium phosphate buffer (pH 7.0), at 37°C) [Hyun 2012]; 3.32 µmol/min/mg (purified enzyme, in sodium phosphate buffer (pH 7.0), at 37°C) [Hyun 2012]
Subunits in Bifidobacterium breve: x * 49000, SDS-PAGE [Shin 2003]; x * 55700, SDS-PAGE [Hyun 2012]
Molecular weight in Bifidobacterium breve: 49000 Da (x * 49000, SDS-PAGE) [Shin 2003]; 55700 Da (x * 55700, SDS-PAGE) [Hyun 2012]
pH optimum in Bifidobacterium breve: 5 (at 37°C) [Shin 2003]; 6 [Hyun 2012]
Temperature optimum in Bifidobacterium breve: 45 °C [Hyun 2012]
Temperature range in Bifidobacterium breve: 40-50 °C (the enzyme activity is stable within the temperature range 40 to 50°C, but is rapidly lost above 50°C) [Hyun 2012]
pI in Bifidobacterium breve: 4.2 (isoelectric focusing) [Shin 2003]
Cloning in Bifidobacterium breve: expressed in Escherichia coli BL21(DE3) cells [Hyun 2012]
Purification in Bifidobacterium breve: ammonium sulfate precipitation, QAE cellulose column chromatography, butyl Toyopearl column chromatography, hydroxyapatite column chromatography, and Q Sepharose column chromatography [Shin 2003]; Ni2+-affinity column chromatography [Hyun 2012]

Protein in Pseudozyma hubeiensis: studied in [Mhetras 2016]
Substrates and products in Pseudozyma hubeiensis: 4-nitrophenyl beta-D-xylopyranoside + H2O -> 4-nitrophenol + beta-D-xylopyranose (highest activity) [Mhetras 2016]; no activity with 4-nitrophenyl beta-glucopyranoside and 4-nitrophenyl alpha-L-arabinopyranoside [Mhetras 2016]
Metals and ions in Pseudozyma hubeiensis: Fe3+ (about 110.32% activity at 0.1 mM) [Mhetras 2016]
Activators (+) in Pseudozyma hubeiensis: ethanol (ethanol at 5, 10 and 15% (v/v) concentration enhances the enzyme activity) [Mhetras 2016]; FeSO4 (about 121.72% activity at 1 mM) [Mhetras 2016]
Inhibitors (-) in Pseudozyma hubeiensis: 1-ethyl-3-(3-dimethylaminopropyl) carbodiimide (strong inhibition, 69% residual activity at 200 mM) [Mhetras 2016]; 5-bromosuccinimide (strong inhibition, 84.7% complete inhibition at 0.1 mM) [Mhetras 2016]; Ag+ (93.31% residual activity at 10 mM) [Mhetras 2016]; Ca2+ (84.91% residual activity at 10 mM) [Mhetras 2016]; Co2+ (74.96% residual activity at 10 mM) [Mhetras 2016]; Cu2+ (89.26% residual activity at 10 mM) [Mhetras 2016]; D-xylose (competitive inhibition) [Mhetras 2016]; EDTA (73.09% residual activity at 10 mM) [Mhetras 2016]; Hg2+ (86.23% residual activity at 0.1 mM) [Mhetras 2016]; Mg2+ (88.47% residual activity at 10 mM) [Mhetras 2016]; Mn2+ (89.52% residual activity at 10 mM) [Mhetras 2016]; not inhibited by diethyl dicarbonate, phenylmethyl sulfonide, phenyl-glyoxal, N-ethylmaleimide, iodoacetate, citraconic anhydride, and trinotrobenzene sulfonic acid. Ethanol has no effect on enzyme activity at 20% (v/v). [Mhetras 2016]; N-Acetylimidazole (strong inhibition, 62% residual activity at 50 mM) [Mhetras 2016]; Ni2+ (84.7% residual activity at 10 mM) [Mhetras 2016]; Pb2+ (89.22% residual activity at 0.1 mM) [Mhetras 2016]; Zn2+ (91.75% residual activity at 10 mM) [Mhetras 2016]
IC50 in Pseudozyma hubeiensis: 75 mM for D-xylose (at pH 4.5 and 60°C) [Mhetras 2016]
KM in Pseudozyma hubeiensis: 0.537 mM for 4-nitrophenyl beta-D-xylopyranoside (at pH 4.5 and 60°C) [Mhetras 2016]
Subunits in Pseudozyma hubeiensis: monomer (2 * 110000, SDS-PAGE) [Mhetras 2016]; monomer (2 * 112300, MALDI-TOF mass spectrometry) [Mhetras 2016]
pH optimum in Pseudozyma hubeiensis: 4.5 [Mhetras 2016]
pH range in Pseudozyma hubeiensis: 3-6 (about 60% activity at pH 3.0, about 80% activity at pH 4.0, 100% activity at pH 4.5, about 90% activity at pH 5.0, about 45% activity at pH 6.0) [Mhetras 2016]
Temperature optimum in Pseudozyma hubeiensis: 60 °C [Mhetras 2016]
Temperature range in Pseudozyma hubeiensis: 50-70 °C (about 60% activity at 50°C, 100% activity at 60°C, about 90% activity at 70°C, about 10% activity at 75°C) [Mhetras 2016]
pH stability in Pseudozyma hubeiensis: 3-9 (the enzyme is stable at pH range 4.0-9.0 for 4 h and retains 75 and 100% activity at pH 3.0 and 9.0, respectively, after incubation for 24 h) [Mhetras 2016]
Thermal stability in Pseudozyma hubeiensis: 50 °C (the enzyme is stable at 50°C for 4 h) [Mhetras 2016]
Purification in Pseudozyma hubeiensis: ammonium sulfate precipitation, QAE-Sephadex A50 ion exchange column chromatography, and Superdex 200 gel filtration [Mhetras 2016]
Names used in Pseudozyma hubeiensis: beta-xylosidase [Mhetras 2016]; Xyl [Mhetras 2016]

Protein in Arabidopsis thaliana: BXL1 (Q9FGY1), BXL4 (Q9FLG1) [Minic 2004]; BXL1 (Q9FGY1) (Bxl1; bifunctional beta-D-xylosidase/alpha-L-arabinofuranosidase) [Arsovski 2009]
Substrates and products in Arabidopsis thaliana: 4-nitrophenyl alpha-L-arabinofuranoside + H2O -> 4-nitrophenol + alpha-L-arabinofuranose [Minic 2004]; 4-nitrophenyl beta-D-xylopyranoside + H2O -> 4-nitrophenol + beta-D-xylose [Minic 2004]; xylotriose is a poor substrate [Minic 2004]; xylotriose is a poor substrate, the bifunctional enzyme shows two catalytic activities: alpha-L-arabinofuranosidase and beta-D-xylosidase activities [Minic 2004]; xylobiose + H2O -> 2 beta-D-xylose [Minic 2004]; xylotetraose + H2O -> xylotriose + beta-D-xylose [Minic 2004]
KM in Arabidopsis thaliana: 0.7 mM for 4-nitrophenyl-beta-D-xylopyranoside (pH 5.0, 37°C) [Minic 2004]; 1.2 mM for 4-nitrophenyl-beta-D-xylopyranoside (pH 5.0, 37°C) [Minic 2004]
kcat in Arabidopsis thaliana: 1.35 s-1 for 4-nitrophenyl-beta-D-xylopyranoside (pH 5.0, 37°C) [Minic 2004]; 1.65 s-1 for 4-nitrophenyl-beta-D-xylopyranoside (pH 5.0, 37°C) [Minic 2004]
Function in Arabidopsis thaliana: physiological function (in T-DNA insertion mutant, mucilage release is both patchy and slow and seeds display delayed germination. Developmental analysis of mutant seeds reveals no change in mucilage secretory cell morphology, but changes in monosaccharide quantities are detected. Chemical and immunological analyses of mucilage extracted from bxl1 mutant seeds and antibody staining of developing seed coats reveal an increase in (1-5)-linked arabinans, suggesting that BXL1 is acting as an a-L-arabinofuranosidase in the seed coat) [Arsovski 2009]
Source tissue in Arabidopsis thaliana: stem [Minic 2004]
Post-translational modification in Arabidopsis thaliana: glycoprotein (binds to concanavalin A) [Minic 2004]
Subunits in Arabidopsis thaliana: x * 67000, SDS-PAGE [Minic 2004]; x * 64000, SDS-PAGE [Minic 2004]
Molecular weight in Arabidopsis thaliana: 64000 Da (x * 64000, SDS-PAGE) [Minic 2004]; 67000 Da (x * 67000, SDS-PAGE) [Minic 2004]
pH optimum in Arabidopsis thaliana: 5 (assay at) [Minic 2004]
Temperature optimum in Arabidopsis thaliana: 55 °C [Minic 2004]; 60 °C [Minic 2004]
Temperature range in Arabidopsis thaliana: 20-70 °C [Minic 2004]
Cloning in Arabidopsis thaliana: gene xyl1, DNA and amino acid sequence determination and analysis, expression and phylogenetic analysis [Minic 2004]; gene xyl4, DNA and amino acid sequence determination and analysis, expression and phylogenetic analysis [Minic 2004]
Purification in Arabidopsis thaliana: native enzyme from stem, 29.1fold by concanavalin A affinity chromatography, cation exchange chromatography, and gel filtration to homogeneity [Minic 2004]; native enzyme from stem, 40.3fold by concanavalin A affinity chromatography, cation exchange chromatography, and gel filtration to homogeneity [Minic 2004]
Names used in Arabidopsis thaliana: alpha-arabinofuranosidase/beta-xylosidase [Minic 2004]; beta-D-xylosidase [Minic 2004]; cf. EC 3.2.1.55, alpha-L-arabinofuranosidase [Minic 2004]; XYL1 [Minic 2004]; XYL4 [Minic 2004]; xylosidase [Minic 2004]; Bxl1 [Arsovski 2009]

Protein in Aspergillus oryzae: studied in [Kitamoto 1999]; AO090005000698 (Q2URT3) [Suzuki 2010]
Natural substrates and products in Aspergillus oryzae: xylo-oligosaccharides + H2O -> beta-D-xylose + ? (derived from xylan) [Kitamoto 1999]
Substrates and products in Aspergillus oryzae: p-nitrophenyl alpha-L-arabinofuranoside + H2O -> p-nitrophenol + alpha-L-arabinofuranose [Kitamoto 1999]; p-nitrophenyl alpha-L-arabinopyranoside + H2O -> p-nitrophenol + alpha-L-arabinopyranose [Kitamoto 1999]; p-nitrophenyl beta-D-xylopyranoside + H2O -> p-nitrophenol + beta-D-xylopyranose [Kitamoto 1999]; 4-nitrophenyl beta-D-xylopyranoside + H2O -> 4-nitrophenol + D-xylose [Suzuki 2010]; no substrate: 4-nitrophenyl-beta-D-xylopyranoside, 4-nitrophenyl-alpha-D-galactopyranoside, 4-nitrophenyl-alpha-L-arabinofuranoside, 4-nitrophenyl-alpha-L-arabinopyranoside, 4-nitrophenyl-beta-L-arabinopyranoside, 4-nitrophenyl-beta-D-galactopyranoside, 4-nitrophenyl-beta-D-glucopyranoside and 4-nitrophenyl-beta-D-mannopyranoside [Suzuki 2010]; xylobiose + H2O -> 2 D-xylose [Suzuki 2010]; xylotriose + H2O -> 3 D-xylose [Suzuki 2010]
KM in Aspergillus oryzae: 0.48 mM for 4-nitrophenyl-beta-D-xylopyranoside (pH 7.0) [Suzuki 2010]
Localisation in Aspergillus oryzae: extracellular [Kitamoto 1999]
Source tissue in Aspergillus oryzae: mycelium [Kitamoto 1999]
Post-translational modification in Aspergillus oryzae: glycoprotein (sequence contains a potential N-glycosylation site at N243) [Suzuki 2010]; sequence contains no potential secretion signal peptides [Suzuki 2010]
Subunits in Aspergillus oryzae: monomer (1 * 110000, SDS-PAGE) [Kitamoto 1999]; x * 37400, calculated [Suzuki 2010]
Molecular weight in Aspergillus oryzae: 110000 Da (SDS-PAGE) [Kitamoto 1999]; 37400 Da (x * 37400, calculated) [Suzuki 2010]
pH optimum in Aspergillus oryzae: 4 [Kitamoto 1999]; 7 [Suzuki 2010]
pH range in Aspergillus oryzae: 7-9 (more than 60% of maximum activity) [Suzuki 2010]
Temperature optimum in Aspergillus oryzae: 60 °C [Kitamoto 1999]; 30 °C [Suzuki 2010]
pI in Aspergillus oryzae: 4.8 (calculated) [Suzuki 2010]
pH stability in Aspergillus oryzae: 3-7 [Kitamoto 1999]
Thermal stability in Aspergillus oryzae: 45 °C (stable up to, gradually inactivated above) [Kitamoto 1999]; 30 °C (up to, gradual inactivation) [Suzuki 2010]; 40 °C (drastic inactivation above) [Suzuki 2010]
Cloning in Aspergillus oryzae: expression in Aspergillus oryzae [Kitamoto 1999]; expression in Escherichia coli [Suzuki 2010]
Purification in Aspergillus oryzae: to homogeneity, 4step chromatography techniques [Kitamoto 1999]
Names used in Aspergillus oryzae: XylB [Suzuki 2010]

Protein in Anoxybacillus sp. 3M: studied in [Marcolongo 2019]
Substrates and products in Anoxybacillus sp. 3M: 4-nitrophenyl beta-D-xylopyranoside + H2O -> 4-nitrophenol + beta-D-xylopyranose (preferred substrate of the purified enzyme) [Marcolongo 2019]; no detectable alpha-L-arabinofuranosidase, alpha- and beta-D-glucosidase activities are observed. The enzyme hydrolyzes xylooligomers into xylose and catalyzes transxylosilation reactions also in presence of alcohols as acceptors, producing xylo-oligosaccharides and alkyl-xylosides [Marcolongo 2019]; xylobiose + H2O -> 2 beta-D-xylose [Marcolongo 2019]; xylotriose + H2O -> beta-D-xylose + ? [Marcolongo 2019]
Activators (+) in Anoxybacillus sp. 3M: ethanol (15% v/v, slight activation when incubated up to 60 min) [Marcolongo 2019]; methanol (15% v/v, slight activation when incubated up to 60 min) [Marcolongo 2019]; n-butanol (15% v/v, slight activation when incubated up to 60 min) [Marcolongo 2019]; SDS (activity is moderately stimulated. 10 mM, 33.6% increase inactivity) [Marcolongo 2019]
Inhibitors (-) in Anoxybacillus sp. 3M: 2-propanol [Marcolongo 2019]; Ag+ (1 mM, 98% loss of activity) [Marcolongo 2019]; Ca2+ (1 mM, 12% loss of activity. 10 mM, 18% loss of activity) [Marcolongo 2019]; Cu2+ (1 mM, 38% loss of activity. 10 mM, 70% loss of activity) [Marcolongo 2019]; D-xylose [Marcolongo 2019]; Fe2+ (1 mM, 6% loss of activity. 10 mM, 47% loss of activity) [Marcolongo 2019]; Hg2+ (1 mM, complete loss of activity) [Marcolongo 2019]; Mn2+ (1 mM, 10% loss of activity. 10 mM, 12% loss of activity) [Marcolongo 2019]; Ni2+ (1 mM, 9% loss of activity. 10 mM, 15% loss of activity) [Marcolongo 2019]
Ki in Anoxybacillus sp. 3M: 21.25 mM for D-xylose (pH and temperature not specified in the publication) [Marcolongo 2019]
KM in Anoxybacillus sp. 3M: 0.19 mM for 4-nitrophenyl beta-D-xylopyranoside (pH and temperature not specified in the publication) [Marcolongo 2019]
kcat in Anoxybacillus sp. 3M: 453.29 s-1 for 4-nitrophenyl beta-D-xylopyranoside (pH and temperature not specified in the publication) [Marcolongo 2019]
kcat/KM in Anoxybacillus sp. 3M: 2322 mM-1 s-1 for 4-nitrophenyl beta-D-xylopyranoside (pH and temperature not specified in the publication) [Marcolongo 2019]
Localisation in Anoxybacillus sp. 3M: intracellular [Marcolongo 2019]
Subunits in Anoxybacillus sp. 3M: homodimer [Marcolongo 2019]
Molecular weight in Anoxybacillus sp. 3M: 140000 Da [Marcolongo 2019]
pH optimum in Anoxybacillus sp. 3M: 5.5 [Marcolongo 2019]
pH range in Anoxybacillus sp. 3M: 4.5-7 (pH 4.5: 46% of maximal activity, pH 7.0: 50% of maximal activity) [Marcolongo 2019]
Temperature optimum in Anoxybacillus sp. 3M: 60-65 °C [Marcolongo 2019]
Temperature range in Anoxybacillus sp. 3M: 55-70 °C (55°C: 83% of maximal activity, 70°C: 41% of maximal activity) [Marcolongo 2019]
pH stability in Anoxybacillus sp. 3M: 4.5 (24 h, 78% residual activity) [Marcolongo 2019]; 8 (24 h, 88% residual activity) [Marcolongo 2019]
Thermal stability in Anoxybacillus sp. 3M: 60 °C (half-life: 10 h) [Marcolongo 2019]
Names used in Anoxybacillus sp. 3M: AbXyl [Marcolongo 2019]

Protein in Aspergillus japonicus: studied in [Pedersen 2007, Semenova 2009]
Substrates and products in Aspergillus japonicus: wheat arabinoxylan + H2O -> D-xylose + ? [Pedersen 2007]; 4-nitrophenyl alpha-L-arabinofuranoside + H2O -> 4-nitrophenol + alpha-L-arabinofuranose [Semenova 2009]; 4-nitrophenyl beta-D-xylopyranoside + H2O -> 4-nitrophenol + beta-D-xylopyranose [Semenova 2009]; arabinoxylan + H2O -> ? [Semenova 2009]; glucuronoxylan + H2O -> ? [Semenova 2009]; no substrate: xyloglucan [Semenova 2009]; the beta-xylosidase exhibits synergism with endoxylanase upon hydrolysis of glucuronoxylan as well as with alpha-L-arabinofuranosidase and endoxylanase upon hydrolysis of arabinoxylan. Addition of beta-xylosidases increases efficiency of hydrolysis of plant raw materials with high hemicellulose content such as maize cobs by the enzymic preparation Celloviridine G20x depleted of its own beta-xylosidase [Semenova 2009]; Xyl-beta-(1->4)-Xyl + H2O -> 2 D-xylose [Semenova 2009]; Xyl-beta-(1->4)-Xyl-beta-(1->4)-Xyl + H2O -> 3 D-xylose [Semenova 2009]; Xyl-beta-(1->4)-Xyl-beta-(1->4)-Xyl-beta-(1->4)-Xyl + H2O -> 4 D-xylose [Semenova 2009]
Inhibitors (-) in Aspergillus japonicus: 4-nitrophenyl-beta-D-xylopyranoside [Semenova 2009]; xylose (competitive) [Semenova 2009]
Ki in Aspergillus japonicus: 2.9 mM for 4-nitrophenyl-beta-D-xylopyranoside (pH 5.0, 40°C) [Semenova 2009]
KM in Aspergillus japonicus: 0.33 mM for 4-nitrophenyl-beta-D-xylopyranoside (pH 5.0, 40°C) [Semenova 2009]; 4.4 mM for Xyl-beta-(1->4)-Xyl-beta-(1->4)-Xyl-beta-(1->4)-Xyl (pH 5.0, 40°C) [Semenova 2009]; 4.6 mM for Xyl-beta-(1->4)-Xyl (pH 5.0, 40°C) [Semenova 2009]; 5.7 mM for Xyl-beta-(1->4)-Xyl-beta-(1->4)-Xyl (pH 5.0, 40°C) [Semenova 2009]
Specific activity in Aspergillus japonicus: 0.08 µmol/min/mg (pH 5.0, 40°C) [Pedersen 2007]; 0.66 µmol/min/mg (pH 5.0, 60°C) [Pedersen 2007]; 0.1 µmol/min/mg (substrate arabinoxylan, pH 5.0, 40!C) [Semenova 2009]; 3.9 µmol/min/mg (substrate 4-nitrophenyl-alpha-L-arabinofuranoside, pH 5.0, 40°C) [Semenova 2009]; 7 µmol/min/mg (substrate glucuronoxylan, pH 5.0, 40°C) [Semenova 2009]; 28.4 µmol/min/mg (substrate Xyl-beta-(1->4)-Xyl, pH 5.0, 40°C) [Semenova 2009]; 42.6 µmol/min/mg (substrate 4-nitrophenyl-beta-D-xylopyranoside, pH 5.0, 40°C) [Semenova 2009]
Function in Aspergillus japonicus: physiological function (the beta-xylosidase exhibits synergism with endoxylanase upon hydrolysis of glucuronoxylan as well as with alpha-L-arabinofuranosidase and endoxylanase upon hydrolysis of arabinoxylan. Addition of beta-xylosidases increases efficiency of hydrolysis of plant raw materials with high hemicellulose content such as maize cobs by the enzymic preparation Celloviridine G20x depleted of its own beta-xylosidase) [Semenova 2009]
pH optimum in Aspergillus japonicus: 5 [Pedersen 2007]; 4 [Semenova 2009]
Temperature optimum in Aspergillus japonicus: 60 °C [Pedersen 2007]; 70 °C [Semenova 2009]
Thermal stability in Aspergillus japonicus: 60 °C (3 h, no loss of activity) [Semenova 2009]

References:
[Kitamoto 1999] Kitamoto, N.; Yoshino, S.; Ohmiya, K.; Tsukagoshi, N. Sequence analysis, overexpression, and antisense inhibition of a beta-xylosidase gene, xylA, from Aspergillus oryzae KBN616 (1999), Appl. Environ. Microbiol., 65, 20-24.
[Shao 1992] Shao, W.; Wiegel, J. Purification and characterization of a thermostable beta-xylosidase from Thermoanaerobacter ethanolicus (1992), J. Bacteriol., 174, 5848-5853.
[Dobberstein 1991] Dobberstein, J.; Emeis, C.C. Purification and characterization of beta-xylosidase from Aureobasidium pullulans (1991), Appl. Microbiol. Biotechnol., 35, 210-215.
[Minic 2004] Minic, Z.; Rihouey, C.; Do, C.T.; Lerouge, P.; Jouanin, L. Purification and characterization of enzymes exhibiting beta-D-xylosidase activities in stem tissues of Arabidopsis (2004), Plant Physiol., 135, 867-878.
[Pedersen 2007] Pedersen, M.; Lauritzen, H.K.; Frisvad, J.C.; Meyer, A.S. Identification of thermostable beta-xylosidase activities produced by Aspergillus brasiliensis and Aspergillus niger (2007), Biotechnol. Lett., 29, 743-748.
[Semenova 2009] Semenova, M.V.; Drachevskaya, M.I.; Sinitsyna, O.A.; Gusakov, A.V.; Sinitsyn, A.P. Isolation and properties of extracellular beta-xylosidases from fungi Aspergillus japonicus and Trichoderma reesei (2009), Biochemistry, 74, 1002-1008.
[Suzuki 2010] Suzuki, S.; Fukuoka, M.; Ookuchi, H.; Sano, M.; Ozeki, K.; Nagayoshi, E.; Takii, Y.; Matsushita, M.; Tada, S.; Kusumoto, K.; Kashiwagi, Y. Characterization of Aspergillus oryzae glycoside hydrolase family 43 beta-xylosidase expressed in Escherichia coli (2010), J. Biosci. Bioeng., 109, 115-117.
[Arsovski 2009] Arsovski, A.A.; Popma, T.M.; Haughn, G.W.; Carpita, N.C.; McCann, M.C.; Western, T.L. AtBXL1 encodes a bifunctional beta-D-xylosidase/alpha-L-arabinofuranosidase required for pectic arabinan modification in Arabidopsis mucilage secretory cells (2009), Plant Physiol., 150, 1219-1234.
[Ravanal 2010] Ravanal, M.C.; Callegari, E.; Eyzaguirre, J. Novel bifunctional alpha-L-arabinofuranosidase/xylobiohydrolase (ABF3) from Penicillium purpurogenum (2010), Appl. Environ. Microbiol., 76, 5247-5253.
[Shin 2003] Shin, H.Y.; Lee, J.H.; Lee, J.Y.; Han, Y.O.; Han, M.J.; Kim, D.H. Purification and characterization of ginsenoside Ra-hydrolyzing beta-D-xylosidase from Bifidobacterium breve K-110, a human intestinal anaerobic bacterium (2003), Biol. Pharm. Bull., 26, 1170-1173.
[Hyun 2012] Hyun, Y.J.; Kim, B.; Kim, D.H. Cloning and characterization of ginsenoside Ra1-hydrolyzing beta-D-xylosidase from Bifidobacterium breve K-110 (2012), J. Microbiol. Biotechnol., 22, 535-540.
[Mhetras 2016] Mhetras, N.; Liddell, S.; Gokhale, D. Purification and characterization of an extracellular beta-xylosidase from Pseudozyma hubeiensis NCIM 3574 (PhXyl), an unexplored yeast (2016), AMB Express, 6, 73 .
[Bankeeree 2018] Bankeeree, W.; Akada, R.; Lotrakul, P.; Punnapayak, H.; Prasongsuk, S. Enzymatic hydrolysis of black liquor xylan by a novel xylose-tolerant, thermostable beta-xylosidase from a tropical strain of Aureobasidium pullulans CBS 135684 (2018), Appl. Biochem. Biotechnol., 184, 919-934 .
[Marcolongo 2019] Marcolongo, L.; La Cara, F.; Del Monaco, G.; Paixao, S.M.; Alves, L.; Marques, I.P.; Ionata, E. A novel beta-xylosidase from Anoxybacillus sp. 3M towards an improved agro-industrial residues saccharification (2019), Int. J. Biol. Macromol., 122, 1224-1234 .